Reaction: 2-oxoglutarate + H(+) + O2 + chloride + Ambiguine L isonitrile = CO2 + succinate + Ambiguine K isonitrile + H2O
Mass and charge balanced.
Compounds:
- 2-oxoglutarate (MNXM1368744; chebi:16810), C5H4O5, charge -2, SMILES O=C([O-])CCC(=O)C(=O)[O-]
- H(+) (MNXM1; mnx:PROTON), H, charge 1, SMILES [H+]
- O2 (MNXM735438; chebi:15379), O2, charge 0, SMILES O=O
- chloride (MNXM735978; chebi:17996), Cl, charge -1, SMILES [Cl-]
- Ambiguine L isonitrile (MNXM818786; chebi:211622), C26H30N2O, charge 0, SMILES [C-]#[N+][C@@]12C=CC(C)(C)C3=C4C5=C(C=CC=C5N3)C(C)(C)[C@@H](CC[C@]1(C)C=C)[C@@]42O
- CO2 (MNXM13; chebi:16526), CO2, charge 0, SMILES O=C=O
- succinate (MNXM25; chebi:30031), C4H4O4, charge -2, SMILES O=C([O-])CCC(=O)[O-]
- Ambiguine K isonitrile (MNXM818785; chebi:198461), C26H29ClN2O, charge 0, SMILES [C-]#[N+][C@@]12C=CC(C)(C)C3=C4C5=C(C=CC=C5C(C)(C)[C@@H](C[C@@H](Cl)[C@]1(C)C=C)[C@@]42O)N3
- H2O (WATER; mnx:WATER), H2O, charge 0, SMILES [H]O[H]

The same reaction in each source database:
- MetaCyc: ambiguine L + 2-oxoglutarate + dioxygen + chloride + H+ => ambiguine K + succinate + CO2 + H2O

Names: hapalindole-type alkaloid chlorinase
EC numbers: 1.14.20.14 (hapalindole-type alkaloid chlorinase)
Source identifiers: MetaCyc RXN-19288
MetaNetX MNXR164259
